Organism: Limosilactobacillus reuteri (strain DSM 20016) (Lactobacillus reuteri)

Sub-pathway: carbamoyl phosphate from bicarbonate
Step 1 of 1: Carbamoyl phosphate synthase large chain, gene carB (Lreu_0085), UniProt A5VHN6, EC 6.3.4.16, 6.3.5.5
  hydrogencarbonate + L-glutamine + 2 ATP + H2O = carbamoyl phosphate + L-glutamate + 2 ADP + phosphate + 2 H(+) [RHEA:18633]
  hydrogencarbonate + NH4(+) + 2 ATP = carbamoyl phosphate + 2 ADP + phosphate + 2 H(+) [RHEA:18029]
  Cofactors: Mg(2+), Mn(2+)
  Evidence for the pathway: by sequence model

Sub-pathway: L-arginine from L-ornithine and carbamoyl phosphate
Step 2 of 3: Argininosuccinate synthase, gene argG (Lreu_0731), UniProt A5VJH1, EC 6.3.4.5
  L-citrulline + L-aspartate + ATP = 2-(N(omega)-L-arginino)succinate + AMP + diphosphate + H(+) [RHEA:10932]
  Location: Cytoplasm
  Evidence for the pathway: by sequence model
Step 3 of 3: Argininosuccinate lyase, gene argH (Lreu_0732), UniProt A5VJH2, EC 4.3.2.1
  2-(N(omega)-L-arginino)succinate = fumarate + L-arginine [RHEA:24020]
  Location: Cytoplasm
  Evidence for the pathway: by sequence model

Pathway: L-arginine biosynthesis (amino-acid biosynthesis) in Limosilactobacillus reuteri (strain DSM 20016) (Lactobacillus reuteri).
